Reaction: 7,9,12-Decaketide intermediate 4 (MNXM10406) + NADPH (MNXM738702) = 7,9,12-Decaketide intermediate 5 (MNXM10407) + NADP(+) (MNXM5)
Not balanced or not checked.

The same reaction in each source database:
- KEGG: 7,9,12-Decaketide intermediate 4 + NADPH + H+ <=> 7,9,12-Decaketide intermediate 5 + NADP+
- ModelSEED: NADPH + H+ + 7,9,12-Decaketide intermediate 4 = NADP + 7,9,12-Decaketide intermediate 5

Names: R09264
EC numbers: 1.1.1.-
Source identifiers: KEGG R09264, ModelSEED rxn16124
MetaNetX MNXR112699
